Pathway figure: Targeting the noradrenergic system for anti-inflammatory and neuroprotective effects: implications for Parkinson's disease
Paper: Targeting the noradrenergic system for anti-inflammatory and neuroprotective effects: implications for Parkinson's disease. Eoin O’Neill, et al. Neural Regen Res. 2018 Aug;13(8):1332-1337. PMC6108217, F1

Caption: Proposed anti-inflammatory mechanism of action of noradrenaline/β2-adrenoceptor (β2-AR) agonists on nigral microglia in the inflamed substantia nigra; a molecular signalling pathway towards neuroprotection.Stimulation of Toll-like receptor 4 (TLR4) receptors on microglia with lipopolysaccharide (LPS) triggers a signalling cascade which leads to the phosphorylation and subsequent degradation of nuclear factor of kappa light polypeptide gene enhancer in B-cells inhibitor α (IκBα), nuclear factor-κB (NfκB) nuclear translocation and ensuing increases in pro-inflammatory gene expression. In the current schematic, stimulation of the β2-AR with endogenous noradrenergic (NA) or with a β2-AR agonist (e.g., clenbuterol/formoterol) may suppress NfκB transcriptional activity via the following pathway: (1) Stimulation of glial β2-ARs activates adenylyl cyclase which raises intracellular cyclic adenosine monophosphate (cAMP) leading to (2) activation of protein kinase A (PKA) which in turn phosphorylates cAMP-response element binding protein (CREB) and (3) induces de novo synthesis of the NfκB inhibitory protein IκBα (and possibly preventing its phosphorylation), thus stabilizing cytosolic levels of IκBα which (4) inhibits transcriptional activity of NfκB by preventing its translocation into the nucleus, ultimately (5) decreasing pro-inflammatory gene expression. TNFα: Tumor necrosis factor-α; IL: interleukin; iNOS: inducible nitric oxide synthase.
